EC 4.2.3.128: beta-cubebene synthase (BRENDA)
Reaction: (2E,6E)-farnesyl diphosphate = beta-cubebene + diphosphate
Class: Lyases > Carbon-oxygen lyases > Acting on phosphates
Synonyms: Cop4, Mg25, sesquiterpene synthase
MetaCyc pathways: beta-cubebene biosynthesis

Protein in Coprinopsis cinerea: COP4 (A8NU13) [Agger 2009, Lopez-Gallego 2010a, Lopez-Gallego 2010b]
Reaction and mechanism in Coprinopsis cinerea: (2E,6E)-farnesyl diphosphate = beta-cubebene + diphosphate (reaction mechanism, structure-function relationship, overview. The reaction mechanism for (E,E)-FPP cyclization by Cop4 involves the 1,10-cyclization of a cisoid neryl cation to form a (Z,E)-germacradienyl cation, which undergoes a 1,3-hydride shift to form an allylic carbocation that is either deprotonated to yield (-)-germacrene D, the major product of Cop4, or 1,6 cyclized to the bicyclic cadinyl cation) [Lopez-Gallego 2010b]
Natural substrates and products in Coprinopsis cinerea: (2E,6E)-farnesyl diphosphate -> beta-cubebene + diphosphate (Cop4 synthesizes delta-cadinene as its major product, cf. EC 4.2.3.13) [Agger 2009]; Cop4 cultures produce several sesquiterpene compounds, e.g. beta-cubebene, sativene, beta-copaene, and cubebol [Agger 2009]; (2E,6E)-farnesyl diphosphate -> beta-cubebene + diphosphate [Lopez-Gallego 2010a, Lopez-Gallego 2010b]; Cop4 is a catalytically promiscuous enzyme that cyclizes (2E,6E)-farnesyl diphosphate into multiple products, including (-)-germacrene D and cubebol. Cop 4 produces several volatile sesquiterpene products, including delta-cadinene as the major product, when expressed in Escherichia coli [Lopez-Gallego 2010b]
Substrates and products in Coprinopsis cinerea: (2E,6E)-farnesyl diphosphate -> beta-cubebene + diphosphate [Agger 2009]; (2E,6E)-farnesyl diphosphate -> beta-cubebene + diphosphate (conversion of (E,E)-farnesyl diphosphate proceeds via an (E,E)-germacradienyl carbocation in the case of Cop4) [Lopez-Gallego 2010b]; (2Z,6E)-farnesyl diphosphate -> beta-cubebene + diphosphate (conversion of (E,E)-farnesyl diphosphate proceeds via a (6S)-beta-bisabolene carbocation in the case of Cop4) [Lopez-Gallego 2010b]; (E)-geraniol diphosphate -> ? (Cop4 converts 30% of (E)-geraniol diphosphate into cyclic monoterpene products. Limonene is synthesized as the major cyclic monoterpene product. Limonene can be derived from either a cisoid, exo- or cisoid, endo-conformation of the initial geranyl cation of the initial geranyl cation. Exo-conformation yields (Z)-beta-ocimene and linalool, while the endoconformation would give (E)-beta-ocimene) [Lopez-Gallego 2010b]
Metals and ions in Coprinopsis cinerea: Mg2+ (required) [Agger 2009, Lopez-Gallego 2010a]; the enzyme contains the metal-binding DDXXD motif [Lopez-Gallego 2010a]; Mg2+ (required, substitution of Mg2+ with Mn2+ as the divalent metal ion shifts the product profile of Cop4 to germacrene D, disfavoring subsequent ring closures that produce the cadinyl cation and its tricyclic descendents. Two consensus sequences - an aspartate rich DDXXD/E and a NSE/DTE motif - located at the entrance of the active site coordinate a trinuclear Mg2+ cluster that ligands the diphosphate moiety of the isoprenoid substrate, positions the isoprenyl chain in the binding pocket and triggers closure of the active site along with diphosphate cleavage to generate an initial transoid, allylic carbocation) [Lopez-Gallego 2010b]; Mn2+ (substitution of Mg2+ with Mn2+ as the divalent metal ion shifts the product profile of Cop4 to germacrene D, disfavoring subsequent ring closures that produce the cadinyl cation and its tricyclic descendents) [Lopez-Gallego 2010b]; NaCl (does not affect the product specificity of Cop4 significantly at 1 M) [Lopez-Gallego 2010b]
Activators (+) in Coprinopsis cinerea: increasing the reaction temperature to 37°C decreases the fidelity of Cop4. At this temperature Cop4 generates a relative larger fraction of products beta-cubebene, sativene, delta-cadinene and beta-copaene, that are derived from a cadinyl cation intermediate [Lopez-Gallego 2010b]
KM in Coprinopsis cinerea: 0.011 mM for (2E,6E)-farnesyl diphosphate (wild-type enzyme, and mutants H235P and N239L, pH 8.0, 30°C) [Lopez-Gallego 2010a]; 0.048 mM for (2E,6E)-farnesyl diphosphate (Cop6 loop graft mutant Cop6L4, pH 8.0, 30°C) [Lopez-Gallego 2010a]; 0.0707 mM for (2E,6E)-farnesyl diphosphate (mutant K233I, pH 8.0, 30°C) [Lopez-Gallego 2010a]; kinetic analysis, overview [Lopez-Gallego 2010b]
Function in Coprinopsis cinerea: evolution (the enzyme belongs to the sesquiterpene synthases) [Lopez-Gallego 2010a]; directed mutations of the H-alpha1 loop have a marked effect on the product profile Cop4, loop mutations in Cop4 also implicate specific residues responsible for the pH sensitivity of the enzyme. In vivo analysis of sesquiterpene product profiles of H-alpha1 loop mutants, overview. Mutation of K233, presumed to interact with the second Asp92 in the DDXXD motif of Cop4, does not significantly change the overall product promiscuity of Cop4, though beta-cubebene, with 27% of total sesquiterpene products, does become the major product [Lopez-Gallego 2010a]; physiological function (the enzyme belongs to the sesquiterpene synthases that are responsible for the cyclization of farnesyl diphosphate into a myriad of structurally diverse compounds with various biological activities) [Lopez-Gallego 2010a]; structural modeling, structure-function relationship, overview. Changing the pH of the reaction drastically alters the fidelity of Cop4 and makes it a highly selective enzyme [Lopez-Gallego 2010b]
Variants in Coprinopsis cinerea: H235P (site-directed mutagenesis, the mutation converts Cop4 into a much more selective enzyme that produces (-)-germacrene D as the major cyclization product with 50% of total sesquiterpenes products. The mutant makes beta-ylangene, which is a diastereomer of beta-copaene and not synthesized by wild-type Cop4) [Lopez-Gallego 2010a]; K233I (site-directed mutagenesis, mutation of K233, interacting with the second Asp92 in the DDXXD motif of Cop4, does not significantly change the overall product promiscuity of Cop4, though beta-cubebene 4 does become the major product) [Lopez-Gallego 2010a]; directed mutations of the H-alpha1 loop have a marked effect on the product profile Cop4, loop mutations in Cop4 also implicate specific residues responsible for the pH sensitivity of the enzyme. H-alpha1 loop swap between Cop4 and Cop6 shifts Cop4 to a germacrene D synthase [Lopez-Gallego 2010a]; N238L (site-directed mutagenesis, the mutant shows a altered product profile compared to the wild-type enzyme with a slight reduction in beta-cubebene synthesis. The mutant does no longer show production of cubebol and has reduced (-)-germacrene D synthesis activity compared to the wild-type enzyme, synthesis of beta-cubebene, beta-copaene, delta-cadinene, and alpha-cubebene) [Lopez-Gallego 2010a]; N239L (site-directed mutagenesis, no production of beta-cubebene, the mutation converts Cop4 into a much more selective enzyme that produces (-)-germacrene D as the major cyclization product with 50% of total sesquiterpenes products. The mutant makes beta-ylangene, which is a diastereomer of beta-copaene and not synthesized by wild-type Cop4) [Lopez-Gallego 2010a]; T236L (site-directed mutagenesis, the mutant shows a altered product profile compared to the wild-type enzyme with an increase in beta-cubebene synthesis. The mutant does no longer show production of cubebol and (-)-germacrene D compared to the wild-type enzyme) [Lopez-Gallego 2010a]
Subunits in Coprinopsis cinerea: structure comparison, homology structural modeling of Cop enzymes, overview. Cop4 has a large active site cavity that undergoes substantial conformational change in the model upon ligand binding [Lopez-Gallego 2010a]; structural modeling, structure-function relationship, overview. Cop4 has a large binding pocket in the open conformation [Lopez-Gallego 2010b]
pH optimum in Coprinopsis cinerea: 8 (assay at) [Lopez-Gallego 2010a]
pH range in Coprinopsis cinerea: 5-10 (mutant enzyme K233I) [Lopez-Gallego 2010a]; 8 (wild-type enzyme and mutant H235P) [Lopez-Gallego 2010a]; changing the pH of the reaction drastically alters the fidelity of Cop4 and makes it a highly selective enzyme. Increasing the reaction temperature to 37°C decreases the fidelity of Cop4. At this temperature Cop4 generates a relative larger fraction of products beta-cubebene, sativene, delta-cadinene and beta-copaene, that are derived from a cadinyl cation intermediate. The histidine side chain in the Cop4 loop, in particular, has a strong impact on the net charge of the loop at different pH values [Lopez-Gallego 2010b]
Temperature optimum in Coprinopsis cinerea: 25-30 °C (assay at) [Lopez-Gallego 2010a]
Cloning in Coprinopsis cinerea: gene cop4, DNA and amino acid sequence determination and analysis, phylogenetic analysis, recombinant expression in Escherichia coli strain JM109 [Agger 2009]; expression of wild-type and mutant enzymes in Escherichia coli strain JM109 [Lopez-Gallego 2010a]
Names used in Coprinopsis cinerea: Cop4 [Lopez-Gallego 2010a, Lopez-Gallego 2010b]; sesquiterpene synthase [Lopez-Gallego 2010b]

Protein in Magnolia grandiflora: B3TPQ6 (gene Mg25) [Lee 2008]
Reaction and mechanism in Magnolia grandiflora: (2E,6E)-farnesyl diphosphate = beta-cubebene + diphosphate (reaction mechanism, overview) [Lee 2008]
Natural substrates and products in Magnolia grandiflora: (2E,6E)-farnesyl diphosphate -> beta-cubebene + diphosphate (Mg25 converts farnesyl diphosphate predominantly to beta-cubebene) [Lee 2008]; the dominant reaction products generated by Mg25 are beta-cubebene with 24.5%, alpha-muurolene with 19.3%, cf. EC 4.2.3.125, delta-cadinol with 18.6%, delta-elemene with 16.0%, tau-muurolene with 10.8%, and beta-elemene with 10.8% [Lee 2008]
Substrates and products in Magnolia grandiflora: (2E,6E)-farnesyl diphosphate -> beta-cubebene + diphosphate [Lee 2008]
Metals and ions in Magnolia grandiflora: Mg2+ (required, maximal activities at Mg2+ concentrations of 1 to 10 mM) [Lee 2008]; Mn2+ (activates, naximally at concentrations of 1 mM or less) [Lee 2008]
Function in Magnolia grandiflora: evolution (the terpene synthase Mg25 belongs to the angiosperm sesquiterpene synthase subclass TPS-a. The structural diversity observed in the three Magnolia terpene synthase genes have occurred either by a rapid loss of introns from a common ancestor TPS gene or by a gain of introns into an intron-deficient progenote TPS gene) [Lee 2008]; two terpenes dominate the plant sesquiterpene profile, with beta-cubebene accounting for 31.3% of the total and beta-elemene for 25.3%. The enzyme contains the conserved Asp-rich domain, DDXXD, that coordinates substrate binding via the formation of divalent cation salt bridges [Lee 2008]
Source tissue in Magnolia grandiflora: leaf (Mg25 is much more evident in young developing leaf tissues than in older, more mature leaves) [Lee 2008]; Mg25 transcript levels are low or below detection limits in tepal and carpel tissues [Lee 2008]; stamen (high expression level) [Lee 2008]
Subunits in Magnolia grandiflora: the enzyme contains the conserved Asp-rich domain, DDXXD, that coordinates substrate binding via the formation of divalent cation salt bridges [Lee 2008]
pH optimum in Magnolia grandiflora: 7.5 (maximal activity at pH 7.5, dominated by four products: beta-cubebene, alpha-muurolene, delta-cadinol, and tau-muurolene) [Lee 2008]
pH range in Magnolia grandiflora: 6.5-8.5 (no activity below or above) [Lee 2008]
Temperature optimum in Magnolia grandiflora: 24-26 °C [Lee 2008]
Cloning in Magnolia grandiflora: gene Mg25, DNA and amino acid sequence determination and analysis, Mg25 has one single intron located near the 5' terminus of the gene, expression analysis and phylogenetic analysis [Lee 2008]
Names used in Magnolia grandiflora: Mg25 [Lee 2008]

Protein in Cananga odorata var. fruticosa: dwarf ylang ylang, grown in Singapore [Jin 2015]
Natural substrates and products in Cananga odorata var. fruticosa: (2E,6E)-farnesyl diphosphate -> beta-cubebene + diphosphate [Jin 2015]; enzyme CoTPS2 is multifunctional and a terpene synthase that catalyses the synthesis of three sesquiterpenes, beta-ylangene, beta-copaene, and beta-cubebene [Jin 2015]
Metals and ions in Cananga odorata var. fruticosa: Mg2+ (required, enzyme CoTPS2 has the conserved aspartate-rich motif (DDXXD) and NSE/DTE motifs that chelate divalent metal ions, typically Mg2+, in the C-terminal domain) [Jin 2015]
Function in Cananga odorata var. fruticosa: evolution (the enzyme belongs to the terpene sythase superfamily, subfamily TPS-a. The arginine-tryptophan motif, R(R)X8W, present at the N terminus of most mono-TPS and in some sesqui-TPS and di-TPS, is found in CoTPS2. CoTPS2 does not contain a plastid Tp sequence) [Jin 2015]; metabolism (the enzyme is part of the biosynthesis of volatile organic compounds in flowers) [Jin 2015]; physiological function (recombinant CoTPS2 catalysed the synthesis of three compounds, beta-ylangene, beta-copaene, and beta-cubebene, from farnesyl diphosphate. CoTPS2 is a multifunctional beta-ylangene/beta-copaene/beta-cubebene synthase capable of producing three sesquiterpenes, beta-ylangene, beta-copaene, and beta-cubebene. The enzyme is part of the biosynthesis of volatile organic compounds (VOCs) in flowers. Floral scents are a key factor in plant-insect interactions and are vital for successful pollination. The scented flowers of Cananga odorata var. fruticosa are analysed by GC-MS and a total of 49 VOCs are identified at four different stages of flower development. The bulk of these VOCs are terpenes, mainly sesquiterpenes. Enzyme CoTPS2 is a multifunctional terpene synthase that catalyses the synthesis of three sesquiterpenes, beta-ylangene, beta-copaene, and beta-cubebene) [Jin 2015]
Localisation in Cananga odorata var. fruticosa: cytosol [Jin 2015]
Source tissue in Cananga odorata var. fruticosa: flower [Jin 2015]; flower bud (CoTPS2 is highly expressed at the floral bud stage) [Jin 2015]; leaf (very low expression level) [Jin 2015]; the enzyme expression increases from undeveloped small flowers to mature green flowers, is absent in mature yellow flowers, but very high in flower buds [Jin 2015]
pH optimum in Cananga odorata var. fruticosa: 7.4 (assay at) [Jin 2015]
Temperature optimum in Cananga odorata var. fruticosa: 30 °C (assay at) [Jin 2015]
Cloning in Cananga odorata var. fruticosa: gene TPS2, sequence comparisons and phylogenetic analysis and tree, quantitative real-time PCR enzyme expression analysis, recombinant expression of His-tagged enzyme in Escherichia coli strain BL21(DE3)pLysS, transient and functional recombinant expression of YFP-tagged enzyme CoTPS2 in transgenic Nicotiana benthamiana leaves in cytosol under control of CaMV 35S promoter via Agrobacterium tumefaciens-mediated transfection method [Jin 2015]
Purification in Cananga odorata var. fruticosa: recombinant His-tagged enzyme from Escherichia coli strain BL21(DE3)pLysS by nickel affinity chromatography [Jin 2015]
Names used in Cananga odorata var. fruticosa: CoTPS2 [Jin 2015]; TPS2 [Jin 2015]

Protein in Citrus sinensis: TPS1 (D0UZK2) (i.e. Citrus aurantium var. sinensis, pineapple sweet orange) [Alquezar 2017]
Natural substrates and products in Citrus sinensis: (2E,6E)-farnesyl diphosphate -> beta-cubebene + diphosphate [Alquezar 2017]
Metals and ions in Citrus sinensis: Mg2+ (required) [Alquezar 2017]
Function in Citrus sinensis: physiological function (in sweet orange tissues sesquiterpene profile is qualitatively rich. Overall, up to 25 sesquiterpenes are identified in total. Enzyme CsSesquiTPS1 catalyzes formation of a 62:38% mixture of (Z)-beta-cubebene and alpha-copaene) [Alquezar 2017]
Source tissue in Citrus sinensis: flower [Alquezar 2017]; fruit [Alquezar 2017]; leaf [Alquezar 2017]; in orange tissues, the sesquiterpene profile is qualitatively rich. Overall, up to 25 sesquiterpenes are identified in total, overview. Small amounts of beta-caryophyllene are detected in all samples, while alpha-copaene, beta-elemene, alpha-humulene, and alpha-selinene are emitted by all tissues except young leaves. Beside this, each tissue shows a characteristic sesquiterpene emission profile. Major sesquiterpenes emitted by adult leaves are beta-elemene and beta-caryophyllene, while flowers emitt nerolidol, absent from most tissues analyzed. In fruit tissues, valencene emission contributes greatly to total emitted volatiles, in much more extent in peel than in pulp [Alquezar 2017]; stem [Alquezar 2017]
Cloning in Citrus sinensis: gene CsSesquiTPS1, DNA and amino acid sequence determination and analysis, sequence comparisons and phylogenetic analysis, the enzyme encoded by CsSesquiTPS1 produces a 62:38% mixture of (Z)-beta-cubebene and alpha-copaene [Alquezar 2017]
Names used in Citrus sinensis: (Z)-beta-cubebene/alpha-copaene synthase [Alquezar 2017]; CsSesquiTPS1 [Alquezar 2017]

Protein in Vitis vinifera: cv. Shiraz [Dueholm 2019]
Natural substrates and products in Vitis vinifera: (2E,6E)-farnesyl diphosphate -> beta-cubebene + diphosphate [Dueholm 2019]
Substrates and products in Vitis vinifera: (2E,6E)-farnesyl diphosphate -> alpha-cubebene + diphosphate [Dueholm 2019]; the enzyme also forms beta-caryophyllene via (Z,E)-germacradienyl cation and (E,E)-humulyl cation intermediates. The product profile of the VvShirazTPS-Y2 reaction includes alpha- and beta-cubebene, alpha-copaene, isocaryophyllene, alpha-caryophyllene, (+)-delta-cadinene, cadina-1,4-diene, and caryophyllene oxide, overview. The major products are isocaryophyllene and beta-cubenene [Dueholm 2019]
Function in Vitis vinifera: metabolism (the farnesyl cation can undergo either 1,10- or 1,11-cyclization, giving rise to either an (E,E)-germacradienyl cation or an (E,E)-humulyl cation, respectively) [Dueholm 2019]; physiological function (VvShirazTPSY2 is a caryophyllene/cubebene synthase) [Dueholm 2019]
Source tissue in Vitis vinifera: fruit (enzyme is isolated from ripe and immature berries) [Dueholm 2019]
Cloning in Vitis vinifera: gene TPS-Y2, recombinant expression in Nicotiana benthamiana [Dueholm 2019]
Names used in Vitis vinifera: caryophyllene/cubebene synthase [Dueholm 2019]; VvShirazTPS-Y2 [Dueholm 2019]; VvTPS [Dueholm 2019]

Protein in Coprinopsis cinerea ATCC MYA-4618: COP4 (A8NU13) [Agger 2009]
Natural substrates and products in Coprinopsis cinerea ATCC MYA-4618: (2E,6E)-farnesyl diphosphate -> beta-cubebene + diphosphate (Cop4 synthesizes delta-cadinene as its major product, cf. EC 4.2.3.13) [Agger 2009]; Cop4 cultures produce several sesquiterpene compounds, e.g. beta-cubebene, sativene, beta-copaene, and cubebol [Agger 2009]
Substrates and products in Coprinopsis cinerea ATCC MYA-4618: (2E,6E)-farnesyl diphosphate -> beta-cubebene + diphosphate [Agger 2009]

References:
[Agger 2009] Agger, S.; Lopez-Gallego, F.; Schmidt-Dannert, C. Diversity of sesquiterpene synthases in the basidiomycete Coprinus cinereus (2009), Mol. Microbiol., 72, 1181-1195.
[Lopez-Gallego 2010a] Lopez-Gallego, F.; Wawrzyn, G.; Schmidt-Dannert, C. Selectivity of fungal sesquiterpene synthases: Role of the active sites H-1alpha loop in catalysis (2010), Appl. Environ. Microbiol., 76, 7723-7733.
[Lopez-Gallego 2010b] Lopez-Gallego, F.; Agger, S.A.; Abate-Pella, D.; Distefano, M.D.; Schmidt-Dannert, C. Sesquiterpene synthases Cop4 and Cop6 from Coprinus cinereus: catalytic promiscuity and cyclization of farnesyl pyrophosphate geometric isomers (2010), ChemBioChem, 11, 1093-1106.
[Lee 2008] Lee, S.; Chappell, J. Biochemical and genomic characterization of terpene synthases in Magnolia grandiflora (2008), Plant Physiol., 147, 1017-1033.
[Jin 2015] Jin, J.; Kim, M.J.; Dhandapani, S.; Tjhang, J.G.; Yin, J.L.; Wong, L.; Sarojam, R.; Chua, N.H.; Jang, I.C. The floral transcriptome of ylang ylang (Cananga odorata var. fruticosa) uncovers biosynthetic pathways for volatile organic compounds and a multifunctional and novel sesquiterpene synthase (2015), J. Exp. Bot., 66, 3959-3975 .
[Alquezar 2017] Alquezar, B.; Rodriguez, A.; de la Pena, M.; Pena, L. Genomic analysis of terpene synthase family and functional characterization of seven sesquiterpene synthases from Citrus sinensis (2017), Front. Plant Sci., 8, 1481 .
[Dueholm 2019] Dueholm, B.; Drew, D.P.; Sweetman, C.; Simonsen, H.T. In planta and in silico characterization of five sesquiterpene synthases from Vitis vinifera (cv. Shiraz) berries (2019), Planta, 249, 59-70 .